MNXR164694: reaction in the MetaNetX namespace

Reaction: 2 a reduced ferredoxin [iron-sulfur] cluster + 2 H(+) + O2 + streptovaricin C = 2 an oxidized ferredoxin [iron-sulfur] cluster + streptovaricin G + H2O
Mass and charge balanced.
Compounds:
- a reduced ferredoxin [iron-sulfur] cluster (MNXM169; metacycM:Reduced-ferredoxins), Fe2S2*8, charge 1, SMILES [*][*][Fe+2]1([*][*])[S-2][Fe+3]([*][*])([*][*])[S-2]1
- H(+) (MNXM1; mnx:PROTON), H, charge 1, SMILES [H+]
- O2 (MNXM735438; chebi:15379), O2, charge 0, SMILES O=O
- streptovaricin C (MNXM819243; metacycM:CPD-21851), C40H51NO14, charge 0, SMILES COC(=O)[C@@H]1[C@H](O)[C@H](C)[C@@H](O)[C@H](C)/C=C\C=C(/C)C(=O)NC2=C(O)C3=C(C(OC(C)=O)=C2C)C2=C(OCOC2=C(C)C3=O)/C(C)=C\[C@](C)(O)[C@@H](O)[C@@H](C)[C@H]1O
- an oxidized ferredoxin [iron-sulfur] cluster (MNXM178; metacycM:Oxidized-ferredoxins), Fe2S2*8, charge 2, SMILES [*][*][Fe+3]1([*][*])[S-2][Fe+3]([*][*])([*][*])[S-2]1
- streptovaricin G (MNXM819245; metacycM:CPD-21853), C40H51NO15, charge 0, SMILES COC(=O)[C@@H]1[C@H](O)[C@H](C)[C@@H](O)[C@@](C)(O)/C=C\C=C(/C)C(=O)NC2=C(O)C3=C(C(OC(C)=O)=C2C)C2=C(OCOC2=C(C)C3=O)/C(C)=C\[C@](C)(O)[C@@H](O)[C@@H](C)[C@H]1O
- H2O (WATER; mnx:WATER), H2O, charge 0, SMILES [H]O[H]
EC numbers: 1.14.15.M14

The same reaction in each source database:
- MetaCyc RXN-20266: streptovaricin C + dioxygen + 2 a reduced ferredoxin [iron-sulfur] cluster + 2 H+ => streptovaricin G + H2O + 2 an oxidized ferredoxin [iron-sulfur] cluster
